Nfix mouse PMID:27965439
GO-CAM causal activity model. Organism: Mus musculus.
Gene products: Nfib, Nfix

Activities:
1. activity of Nfix [mutant phenotype: PMID 27965439]
   occurs in: progenitor cell [PMID 27965439]
   part of: cell proliferation in forebrain [PMID 27965439]
2. activity of Nfix [mutant phenotype: PMID 27965439]
   occurs in: progenitor cell [PMID 27965439]
   part of: neurogenesis [PMID 27965439]
3. activity of Nfix [mutant phenotype: PMID 27965439]
   occurs in: neuron [PMID 27965439]
   part of: homeostasis of number of cells within a tissue [PMID 27965439]
4. activity of Nfib [mutant phenotype: PMID 27965439]
   part of: cell proliferation in forebrain [PMID 27965439]
5. activity of Nfix [mutant phenotype: PMID 27965439]
   part of: transcription by RNA polymerase II [PMID 27965439]
6. activity of Nfix [mutant phenotype: PMID 27965439]
   part of: forebrain radial glial cell differentiation [PMID 27965439]
Other statements:
- Nfix
- cell proliferation in forebrain
- molecular_function
- progenitor cell